BIRC3
Type: protein
Organism: Homo sapiens
Identifier: Q13489
Protein name: Baculoviral IAP repeat-containing protein 3

Curated causal relations that act on it:
1. TRAF2 (TNF receptor-associated factor 2) up-regulates BIRC3 by binding.
  Evidence (PMID 20385093; Homo sapiens): A traf2 trimer interacts with one ciap2 both in the crystal and in solution through its death domain and amino-terminal region, tradd recruits rip1 (receptor-interacting protein), traf2, and through its interaction with traf2, c-iap1 and c-iap2 (13). Traf2 recruit ciap1 and ciap2. A traf2 trimer interacts with one ciap2 both in the crystal and in solution.
  Evidence (PMID 8548810; Homo sapiens): The c-iaps associate with traf1 and traf2
  Evidence (PMID 18621737; Homo sapiens): A traf2 trimer interacts with one ciap2 both in the crystal and in solution through its death domain and amino-terminal region, tradd recruits rip1 (receptor-interacting protein), traf2, and through its interaction with traf2, c-iap1 and c-iap2 (13). Traf2 recruit ciap1 and ciap2. A traf2 trimer interacts with one ciap2 both in the crystal and in solution.
  Evidence (PMID 18997794; Homo sapiens): A traf2 trimer interacts with one ciap2 both in the crystal and in solution through its death domain and amino-terminal region, tradd recruits rip1 (receptor-interacting protein), traf2, and through its interaction with traf2, c-iap1 and c-iap2 (13). Traf2 recruit ciap1 and ciap2. A traf2 trimer interacts with one ciap2 both in the crystal and in solution.
  Evidence (PMID 18997792; Homo sapiens): A traf2 trimer interacts with one ciap2 both in the crystal and in solution through its death domain and amino-terminal region, tradd recruits rip1 (receptor-interacting protein), traf2, and through its interaction with traf2, c-iap1 and c-iap2 (13). Traf2 recruit ciap1 and ciap2. A traf2 trimer interacts with one ciap2 both in the crystal and in solution.
2. NFKB1 (Nuclear factor NF-kappa-B p105 subunit) increases the expression of BIRC3 by transcriptional regulation (indirect).
  Evidence (PMID 9733516; Homo sapiens): Thus, our data indicate that nf-kb controls the expression of traf1 and traf2 and c-iap1 and c-iap2
3. NfKb-p65/p50 (complex: NFKB1, RELA) increases the expression of BIRC3 by transcriptional regulation (indirect).
  Evidence (PMID 9916987; Homo sapiens): The iaps have been shown to be induced by nf-kappab or v-rel in multiple cell lines and conversely, hiap1 and hiap2 have been shown to activate nf-kappab possibly forming a positive feed-back loop.
4. PELI1 (E3 ubiquitin-protein ligase pellino homolog 1) stabilizes BIRC3 by ubiquitination.
  Evidence (PMID 27248820; Homo sapiens, NCI-H1299 cell): Notably, Pellino-1 directly interacted with cIAP2 and stabilized cIAP2 through lysine63-mediated polyubiquitination via its E3 ligase activity.
5. Ub:E2 (complex: E2 conjugating enzyme, Ubiquitin) up-regulates the activity of BIRC3 by ubiquitination.
  Evidence (PMID 34199813; Homo sapiens): The ubiquitination process is mediated sequentially by three classes of enzymes consisting of a Ub-activating enzyme E1, a Ub-conjugating enzyme E2, and a Ub ligase E3. Ub is first activated by E1 in an adenosine 5′-triphosphate (ATP)-dependent manner t
6. DIABLO (Diablo IAP-binding mitochondrial protein) down-regulates the quantity of BIRC3 by binding.
  Evidence (PMID 14960576; Homo sapiens): Smac/diablo selectively causes the rapid degradation of c-iap1 and c-iap2 in hela cells. Smac binding to c-iap via its n-terminal iap-binding motif is the prerequisite for this effect
7. DIABLO (Diablo IAP-binding mitochondrial protein) down-regulates the activity of BIRC3 by binding.
  Evidence (PMID 10929711; Homo sapiens, HEK-293 cell, NTERA-2 cell): Smac promotes caspase-9 activation by binding to inhibitor of apoptosis proteins, iaps, and removing their inhibitory activity.
  Evidence (PMID 10929712; Homo sapiens, HEK-293 cell, NTERA-2 cell): Diablo may promote apoptosis by binding to iaps and preventing them from inhibiting caspases.
8. XAF1 (XIAP-associated factor 1) down-regulates BIRC3 by binding.
  Evidence (PMID 17613533; Homo sapiens): Immunoprecipitation studies indicate that xaf1 binds to xiap,birc2,birc3
9. AT-406 (chemical) down-regulates BIRC3 by chemical inhibition.
  Evidence (Other; Homo sapiens; Selleck)
10. ZNF804A (Zinc finger protein 804A) represses the expression of BIRC3 by transcriptional regulation.
  Evidence (PMID 23434502; Homo sapiens, HEK-293 cell): ZNF804A has been implicated in susceptibility to schizophrenia by several genome-wide association studies (GWAS), follow-up association studies and meta-analyses. ZNF804A was identified as a schizophrenia-associated gene by GWAS and was predicted to play a role in DNA binding and transcription To identify the genes that are affected by ZNF804A, we manipulated the expression of the ZNF804A protein in HEK293 human embryonic kidney cell lines and performed a cDNA microarray analysis followed by qPCR. We found that ZNF804A-overexpression up-regulated four genes (ANKRD1, INHBE, PIK3AP1, and DDIT3) and down-regulated three genes (CLIC2, MGAM, and BIRC3).
11. BIRC3 (Baculoviral IAP repeat-containing protein 3) down-regulates the activity of BIRC3 by ubiquitination.
  Evidence (PMID 14960576; Homo sapiens, HeLa cell): Ciap1 and ciap2 undergo autoubiquitination and degradation upon binding to the iap antagonist second mitochondrial activator of caspases (smac)/direct iap-binding protein with low pi (diablo), which is released from the mitochondria.